Glycolysis in Serratia proteamaculans (strain 568)

Class: Carbohydrate degradation

Sub-pathway: D-glyceraldehyde 3-phosphate and glycerone phosphate from D-glucose
Step 2 of 4: Glucose-6-phosphate isomerase, gene pgi (Spro_4477), UniProt A8GKD1, EC 5.3.1.9
  alpha-D-glucose 6-phosphate = beta-D-fructose 6-phosphate [RHEA:11816]
  Location: Cytoplasm
  Function: Catalyzes the reversible isomerization of glucose-6-phosphate to fructose-6-phosphate.
  Evidence for the pathway: by sequence model
Step 3 of 4: ATP-dependent 6-phosphofructokinase, gene pfkA (Spro_4807), UniProt A8GLB0, EC 2.7.1.11
  beta-D-fructose 6-phosphate + ATP = beta-D-fructose 1,6-bisphosphate + ADP + H(+) [RHEA:16109]
  Cofactors: Mg(2+)
  Regulation: Allosterically activated by ADP and other diphosphonucleosides, and allosterically inhibited by phosphoenolpyruvate.
  Location: Cytoplasm
  Evidence for the pathway: by sequence model

Sub-pathway: D-glyceraldehyde 3-phosphate from glycerone phosphate
Step 1 of 1: Triosephosphate isomerase, gene tpiA (Spro_4805), UniProt A8GLA8, EC 5.3.1.1
  D-glyceraldehyde 3-phosphate = dihydroxyacetone phosphate [RHEA:18585]
  Location: Cytoplasm
  Evidence for the pathway: by sequence model

Sub-pathway: pyruvate from D-glyceraldehyde 3-phosphate
Step 2 of 5: Phosphoglycerate kinase, gene pgk (Spro_3945), UniProt A8GIV0, EC 2.7.2.3
  (2R)-3-phosphoglycerate + ATP = (2R)-3-phospho-glyceroyl phosphate + ADP [RHEA:14801]
  Location: Cytoplasm
  Evidence for the pathway: by sequence model
Step 3 of 5: 2,3-bisphosphoglycerate-dependent phosphoglycerate mutase, gene gpmA (Spro_1288), UniProt A8GBA2, EC 5.4.2.11
  (2R)-2-phosphoglycerate = (2R)-3-phosphoglycerate [RHEA:15901]
  Evidence for the pathway: by sequence model
Step 3 of 5: Probable phosphoglycerate mutase GpmB, gene gpmB (Spro_0678), UniProt A8G9J4, EC 5.4.2.-
  (2R)-2-phosphoglycerate = (2R)-3-phosphoglycerate [RHEA:15901]
  Evidence for the pathway: by sequence model
Step 3 of 5: 2,3-bisphosphoglycerate-independent phosphoglycerate mutase, gene gpmI (Spro_4819), UniProt A8GLC2, EC 5.4.2.12
  (2R)-2-phosphoglycerate = (2R)-3-phosphoglycerate [RHEA:15901]
  Cofactors: Mn(2+)
  Function: Catalyzes the interconversion of 2-phosphoglycerate and 3-phosphoglycerate.
  Evidence for the pathway: by sequence model
Step 4 of 5: Enolase, gene eno (Spro_0795), UniProt A8G9W1, EC 4.2.1.11
  (2R)-2-phosphoglycerate = phosphoenolpyruvate + H2O [RHEA:10164]
  Cofactors: Mg(2+)
  Location: Cytoplasm. Secreted. Cell surface
  Evidence for the pathway: by sequence model
